Target: CYP17A1
Organism: Homo sapiens
Identifier: P05093
Protein name: Steroid 17-alpha-hydroxylase/17,20 lyase

Regulation collected from pathway and interaction resources:
- PRKACA (cAMP-dependent protein kinase catalytic subunit alpha) acts on CYP17A1 [PhosphoSite, iPTMnet, phosphoELM; PMID 16616104, 20160131]
- FOXL2 (Forkhead box protein L2) activates CYP17A1 [SPIKE; PMID 20207836]
- MAPK14 (Mitogen-activated protein kinase 14) activates CYP17A1 [SignaLink3; PMID 23836902]
- NFIC (Nuclear factor 1 C-type) acts on CYP17A1 [SPIKE; PMID 14684846]
- PBX1 (Pre-B-cell leukemia transcription factor 1) acts on CYP17A1 [SPIKE; PMID 9390195]
- Signalling regulators without a cited paper, each inhibits CYP17A1: CTBP1 [Wang]
- Signalling regulators without a cited paper, each activates CYP17A1: DUSP1, NR5A1, PLOD1, POMC [Wang]
- NR5A1 (Steroidogenic factor 1) induces transcription of CYP17A1 [ARACNe-GTEx, ExTRI, KEGG, KEGG-MEDICUS, NTNU.Curated, TRRUST, DoRothEA confidence A; PMID 10098601, 10847589, 11145739, 11749720, 11932209, 12530662, 12765518, 12943735, 15767781, 16271033, 16887917, 17053042, 17664281, 17786540, 17895316, 19007851, 20207836, 20980388, 21467194, 22155568, 23358192, 23530236, 9029713, 9178749, 9593668, 9851803]
- GATA6 (Transcription factor GATA-6) induces transcription of CYP17A1 [DoRothEA-A, ExTRI, GEREDB, NFIRegulomeDB, PAZAR, SIGNOR, TRRUST, DoRothEA confidence A; PMID 14988427, 15284005, 18832096, 19007851, 19497978]
- NR0B1 (Nuclear receptor subfamily 0 group B member 1) represses transcription of CYP17A1 [ExTRI, GEREDB, TRRUST, DoRothEA confidence D; PMID 11145739, 11592817, 11857908, 12566726, 15155786]
- SP1 (Transcription factor Sp1) induces transcription of CYP17A1 [ExTRI, KEGG, NFIRegulomeDB, RegNetwork, TFactS, TRED, TRRD, TRRUST, DoRothEA confidence A; PMID 11379008, 11463853, 14988427, 15001547, 9112400]
- NR2F1 (COUP transcription factor 1) represses transcription of CYP17A1 [ExTRI, GEREDB, TFactS, TRRUST, DoRothEA confidence D; PMID 11592817, 12943735, 14765993, 15666827]
- FOXL2 (Forkhead box protein L2) represses transcription of CYP17A1 [ExTRI, GEREDB, TFe, DoRothEA confidence A; PMID 17723227, 20207836, 21664481]
- NR4A1 (Nuclear receptor subfamily 4immunitygroup A member 1) induces transcription of CYP17A1 [ExTRI, KEGG, TRRUST, DoRothEA confidence A; PMID 15024051, 20083153, 20472563]
- PBX1 (Pre-B-cell leukemia transcription factor 1) induces transcription of CYP17A1 [ExTRI, GEREDB, KEGG, Pavlidis2021, TFe, DoRothEA confidence A; PMID 7913464, 9028871, 9390195]
- GATA4 (Transcription factor GATA-4) induces transcription of CYP17A1 [DoRothEA-A, ExTRI, GEREDB, NFIRegulomeDB, PAZAR, TRRUST, DoRothEA confidence A; PMID 14988427, 18832096]
- NFIC (Nuclear factor 1 C-type) induces transcription of CYP17A1 [DoRothEA-A, ExTRI, NFIRegulomeDB, PAZAR, RegNetwork, TRED, TRRUST, DoRothEA confidence A; PMID 11463853, 14684846]
- SREBF1 (Sterol regulatory element-binding protein 1) induces transcription of CYP17A1 [ExTRI, GOA, NTNU.Curated; PMID 16306078, 23610160]
- CREB1 (Cyclic AMP-responsive element-binding protein 1) induces transcription of CYP17A1 [KEGG, TRRUST, DoRothEA confidence A; PMID 2543297]
- DAND5 (DAN domain family member 5) regulates transcription of CYP17A1 [PAZAR; PMID 11463853]
- PIAS1 (E3 SUMO-protein ligase PIAS1) induces transcription of CYP17A1 [TRRUST; PMID 21467194]
- SF1 (Splicing factor 1) regulates transcription of CYP17A1 [KEGG, PAZAR; PMID 11463853]
- SMAD3 (SMAD family member 3) represses transcription of CYP17A1 [ExTRI, GEREDB, NTNU.Curated, TFactS, TRRUST, DoRothEA confidence A; PMID 17786540]
- SP3 (Transcription factor Sp3) induces transcription of CYP17A1 [DoRothEA-A, NFIRegulomeDB, PAZAR, RegNetwork, TFactS, TRED, TRRD, TRRUST, DoRothEA confidence A; PMID 11463853]
- TFE3 (Transcription factor E3) induces transcription of CYP17A1 [ExTRI, NTNU.Curated; PMID 23288701]
- Small molecules without a cited paper, each acts on CYP17A1: 132971, 15951529 [CancerDrugsDB]
- Phosphorylation at Ser258 by PRKACA [PhosphoSite, phosphoELM]
- Binding partners, no direction known: CREB3 [KEGG]; TAS1R3 [KEGG]

Intercellular roles and location: intracellular, receptor
SignaLink pathways: Receptor tyrosine kinase